Taar8a (MGI:MGI:2685076)
GO-CAM causal activity model. Organism: Mus musculus.

Annotated activities:
- Taar8a has G protein-coupled amine receptor activity [automatically integrated combinatorial: PMID 15718104]
- Taar8a acts causally upstream of or within G protein-coupled receptor signaling pathway [automatically integrated combinatorial: PMID 15718104]
Other statements:
- Taar8a (located in membrane) [automatically integrated combinatorial: PMID 15718104]